Regulon: T-box(Gly) regulon
Species: Streptococcus mitis B6
Database: RegPrecise 3
Biological process: Amino acid metabolism
Effector: Gly-tRNA
Regulator family: RF00230
Regulog: T-box(Gly) - Streptococcaceae
Regulator type: RNA regulatory element
Size: 4 genes in 1 operons
Method: comparative genomics reconstruction; positions are relative to the first gene's start codon

Regulated operons:
Operon smi_1397-glyQ-glyS-ylaC
  Element: GTCAGCAGGAAAGAA... at -231 (score 42)
  smi_1397: hypothetical protein
  glyQ (smi_1396): Glycyl-tRNA synthetase alpha chain (EC 6.1.1.14)
  glyS (smi_1395): Glycyl-tRNA synthetase beta chain (EC 6.1.1.14)
  ylaC (smi_1394): hypothetical protein
